# asflhD

Organism: Escherichia coli K-12 MG1655
Source: RegulonDB 14.5
Location: 1978176-1978395, forward strand
Promoter sequences: the transcription start is the capital letter

Genes in order:
1. asflhD (b4839): small antisense RNA AsflhD

Transcription units:
- asflhD, from promoter asflhDp (sigma24), start 0 from asflhD, sequence cctgaacaatcaaacgctgtgcaagtagtaaatatgacaagttgatgtcataaatgtgttTcagcaactcggaggtatgca. Unrated evidence, PMID 36000733.
